Reaction catalysed:
- 2-carboxy-D-arabinitol 1-phosphate + H2O = 2-carboxy-D-arabinitol + phosphate
Rhea reactions: 2-carboxy-D-arabinitol 1-phosphate + H2O = 2-carboxy-D-arabinitol + phosphate (RHEA:17837)

Swiss-Prot proteins (2 in 2 organisms):
- Arabidopsis thaliana (Mouse-ear cress): At5g22620 (Q9FNJ9)
- Triticum aestivum (Wheat): W5EP13

This is EC 3.1.3.63, 2-carboxy-D-arabinitol-1-phosphatase.
Class: Hydrolases (EC 3.-.-.-) > Acting on ester bonds (EC 3.1.-.-) > Phosphoric monoester hydrolases (EC 3.1.3.-)
